Curated chemical-gene interactions, Comparative Toxicogenomics Database (part 2 of 2)
Organism: Sus scrofa

- [the compound co-treated with Resveratrol] results in increased expression of PPP1R3B mRNA (PMID 21852083)
- [the compound co-treated with Resveratrol] results in increased expression of PROS1 mRNA (PMID 21852083)
- Resveratrol inhibits the reaction [the compound results in increased expression of PRSS16 mRNA] (PMID 21852083)
- Resveratrol inhibits the reaction [the compound results in increased expression of PSAT1 mRNA] (PMID 21852083)
- [the compound co-treated with Resveratrol] results in decreased expression of PTCHD4 mRNA (PMID 21852083)
- [the compound co-treated with Resveratrol] results in decreased expression of PTGS2 mRNA (PMID 21852083)
- Resveratrol inhibits the reaction [the compound results in increased expression of PTPRR mRNA] (PMID 21852083)
- [the compound co-treated with Resveratrol] results in increased expression of RAB27B mRNA (PMID 21852083)
- [the compound co-treated with Resveratrol] results in increased expression of RAB38 mRNA (PMID 21852083)
- [the compound co-treated with Resveratrol] results in decreased expression of RARRES1 mRNA (PMID 21852083)
- Resveratrol inhibits the reaction [the compound results in increased expression of RBP4 protein] (PMID 21739664)
- [the compound co-treated with Resveratrol] results in decreased expression of RCAN1 mRNA (PMID 21852083)
- [the compound co-treated with Resveratrol] results in decreased expression of REEP5 mRNA (PMID 21852083)
- [the compound co-treated with Resveratrol] results in increased expression of RHOU mRNA (PMID 21852083)
- [the compound co-treated with Resveratrol] results in decreased expression of RIPOR2 mRNA (PMID 21852083)
- Resveratrol inhibits the reaction [the compound results in increased expression of RNF113A mRNA] (PMID 21852083)
- Resveratrol inhibits the reaction [the compound results in increased expression of RNF128 mRNA] (PMID 21852083)
- [the compound co-treated with Resveratrol] results in decreased expression of RPL17 mRNA (PMID 21852083)
- [the compound co-treated with Resveratrol] results in decreased expression of RPL32 mRNA (PMID 21852083)
- [the compound co-treated with Resveratrol] results in decreased expression of RPL6 mRNA (PMID 21852083)
- [the compound co-treated with Resveratrol] results in increased expression of SBF2 mRNA (PMID 21852083)
- [the compound co-treated with Resveratrol] results in decreased expression of SCML2 mRNA (PMID 21852083)
- [the compound co-treated with Resveratrol] results in increased expression of SCPEP1 mRNA (PMID 21852083)
- [the compound co-treated with Resveratrol] results in increased expression of SDS mRNA (PMID 21852083)
- [the compound co-treated with Resveratrol] results in increased expression of SELP mRNA (PMID 21852083)
- [the compound co-treated with Resveratrol] results in decreased expression of SERHL mRNA (PMID 21852083)
- [the compound co-treated with Resveratrol] results in increased expression of SERPINB2 mRNA (PMID 21852083)
- [the compound co-treated with Resveratrol] results in increased expression of SERPINE1 mRNA (PMID 21852083)
- [the compound co-treated with Resveratrol] results in increased expression of SF1 mRNA (PMID 21852083)
- [the compound co-treated with Resveratrol] results in decreased expression of SH3BGRL mRNA (PMID 21852083)
- [the compound co-treated with Resveratrol] results in increased expression of SH3BGRL2 mRNA (PMID 21852083)
- [the compound co-treated with Resveratrol] results in increased expression of SHLD2 mRNA (PMID 21852083)
- Resveratrol inhibits the reaction [the compound results in increased expression of SHMT1 mRNA] (PMID 21852083)
- [the compound co-treated with Resveratrol] results in decreased expression of SLC20A1 mRNA (PMID 21852083)
- Resveratrol inhibits the reaction [the compound results in increased expression of SLC24A5 mRNA] (PMID 21852083)
- Resveratrol inhibits the reaction [the compound results in decreased expression of SLC2A4 protein] (PMID 21739664)
- [the compound co-treated with Resveratrol] results in increased expression of SLC40A1 mRNA (PMID 21852083)
- Resveratrol inhibits the reaction [the compound results in increased expression of SLC4A4 mRNA] (PMID 21852083)
- [the compound co-treated with Resveratrol] results in decreased expression of SOX13 mRNA (PMID 21852083)
- [the compound co-treated with Resveratrol] results in decreased expression of SOX4 mRNA (PMID 21852083)
- Resveratrol inhibits the reaction [the compound results in increased expression of SPARC mRNA] (PMID 21852083)
- [the compound co-treated with Resveratrol] results in decreased expression of SPC25 mRNA (PMID 21852083)
- [the compound co-treated with Resveratrol] results in increased expression of SPEN mRNA (PMID 21852083)
- [the compound co-treated with Resveratrol] results in decreased expression of SPP1 mRNA (PMID 21852083)
- the compound inhibits the reaction [Sodium Glutamate results in increased expression of SREBF1 mRNA] (PMID 31360149)
- [the compound co-treated with Resveratrol] results in increased expression of SSX2IP mRNA (PMID 21852083)
- Resveratrol inhibits the reaction [the compound results in increased expression of STX8 mRNA] (PMID 21852083)
- [the compound co-treated with Resveratrol] results in increased expression of SYTL4 mRNA (PMID 21852083)
- Resveratrol inhibits the reaction [the compound results in increased expression of TAGLN2 mRNA] (PMID 21852083)
- [the compound co-treated with Resveratrol] results in increased expression of TFPI mRNA (PMID 21852083)
- [the compound co-treated with Resveratrol] results in increased expression of TGFB2 mRNA (PMID 21852083)
- [the compound co-treated with Resveratrol] results in increased expression of THRAP3 mRNA (PMID 21852083)
- Resveratrol inhibits the reaction [the compound results in increased expression of TIMP3 mRNA] (PMID 21852083)
- [the compound co-treated with Resveratrol] results in increased expression of TMED4 mRNA (PMID 21852083)
- [the compound co-treated with Resveratrol] results in increased expression of TMEM117 mRNA (PMID 21852083)
- [the compound co-treated with Resveratrol] results in increased expression of TMEM40 mRNA (PMID 21852083)
- [the compound co-treated with Resveratrol] results in increased expression of TMEM47 mRNA (PMID 21852083)
- [the compound co-treated with Resveratrol] results in decreased expression of TMSB10 mRNA (PMID 21852083)
- [the compound co-treated with Resveratrol] results in decreased expression of TMSB4Y mRNA (PMID 21852083)
- [the compound co-treated with Resveratrol] results in decreased expression of TOP2A mRNA (PMID 21852083)
- [the compound co-treated with Resveratrol] results in decreased expression of TPX2 mRNA (PMID 21852083)
- Resveratrol inhibits the reaction [the compound results in increased expression of TRAC mRNA] (PMID 21852083)
- [the compound co-treated with Resveratrol] results in decreased expression of TRGV9 mRNA (PMID 21852083)
- Resveratrol inhibits the reaction [the compound results in increased expression of TRIM13 mRNA] (PMID 21852083)
- [the compound co-treated with Resveratrol] results in decreased expression of TSC22D2 mRNA (PMID 21852083)
- [the compound co-treated with Resveratrol] results in decreased expression of UBE2C mRNA (PMID 21852083)
- [the compound co-treated with Resveratrol] results in increased expression of UBE2U mRNA (PMID 21852083)
- [the compound co-treated with Resveratrol] results in increased expression of UGT2B11 mRNA (PMID 21852083)
- Resveratrol inhibits the reaction [the compound results in increased expression of UHRF1 mRNA] (PMID 21852083)
- [the compound co-treated with Resveratrol] results in increased expression of USH2A mRNA (PMID 21852083)
- [the compound co-treated with Resveratrol] results in decreased expression of VAV3 mRNA (PMID 21852083)
- [the compound co-treated with Resveratrol] results in decreased expression of WEE1 mRNA (PMID 21852083)
- Resveratrol promotes the reaction [the compound results in increased expression of ZDHHC2 mRNA] (PMID 21852083)
- [the compound co-treated with Resveratrol] results in decreased expression of ZNF462 mRNA (PMID 21852083)
- Resveratrol inhibits the reaction [the compound results in increased expression of ZNF507 mRNA] (PMID 21852083)
- Resveratrol inhibits the reaction [the compound results in increased expression of ZNF6 mRNA] (PMID 21852083)

Effects on cell and tissue processes:
- the compound results in decreased glucose homeostasis, in Blood (PMID 21739664)
- [the compound results in decreased glucose homeostasis] which results in increased abundance of Blood Glucose, in Blood (PMID 21739664)
- Resveratrol inhibits the reaction [the compound results in decreased glucose homeostasis], in Blood (PMID 21739664)
- Resveratrol inhibits the reaction [[the compound results in decreased glucose homeostasis] which results in increased abundance of Blood Glucose], in Blood (PMID 21739664)
- the compound affects long-chain fatty acid metabolic process, in Ileum (PMID 31360149)
- the compound affects long-chain fatty acid metabolic process, in Cecum (PMID 31360149)
- the compound affects long-chain fatty acid metabolic process, in Colon (PMID 31360149)
- [the compound affects long-chain fatty acid metabolic process] which results in decreased abundance of arachidic acid, in Colon (PMID 31360149)
- [the compound affects long-chain fatty acid metabolic process] which results in decreased abundance of Arachidonic Acid, in Cecum (PMID 31360149)
- [the compound affects long-chain fatty acid metabolic process] which results in decreased abundance of Eicosapentaenoic Acid, in Ileum (PMID 31360149)
- [the compound affects long-chain fatty acid metabolic process] which results in decreased abundance of elaidic acid, in Colon (PMID 31360149)
- [the compound affects long-chain fatty acid metabolic process] which results in decreased abundance of Linoleic Acid, in Colon (PMID 31360149)
- [the compound affects long-chain fatty acid metabolic process] which results in decreased abundance of Oleic Acid, in Cecum (PMID 31360149)
- [the compound affects long-chain fatty acid metabolic process] which results in decreased abundance of Palmitic Acid, in Colon (PMID 31360149)
- [the compound affects long-chain fatty acid metabolic process] which results in decreased abundance of palmitoleic acid, in Ileum (PMID 31360149)
- [the compound affects long-chain fatty acid metabolic process] which results in decreased abundance of stearic acid, in Ileum (PMID 31360149)
- [the compound affects long-chain fatty acid metabolic process] which results in increased abundance of alpha-Linolenic Acid, in Ileum (PMID 31360149)
- [the compound affects long-chain fatty acid metabolic process] which results in increased abundance of alpha-Linolenic Acid, in Cecum (PMID 31360149)
- [the compound affects long-chain fatty acid metabolic process] which results in increased abundance of behenic acid, in Ileum (PMID 31360149)
- [the compound affects long-chain fatty acid metabolic process] which results in increased abundance of Eicosapentaenoic Acid, in Colon (PMID 31360149)
- [the compound affects long-chain fatty acid metabolic process] which results in increased abundance of Linoleic Acid, in Ileum (PMID 31360149)
- [the compound affects long-chain fatty acid metabolic process] which results in increased abundance of Linoleic Acid, in Cecum (PMID 31360149)
- [the compound affects long-chain fatty acid metabolic process] which results in increased abundance of Myristic Acid, in Ileum (PMID 31360149)
- [the compound affects long-chain fatty acid metabolic process] which results in increased abundance of Myristic Acid, in Colon (PMID 31360149)
- [the compound affects long-chain fatty acid metabolic process] which results in increased abundance of pentadecanoic acid, in Cecum (PMID 31360149)
- [the compound affects long-chain fatty acid metabolic process] which results in increased abundance of pentadecanoic acid, in Colon (PMID 31360149)
- [the compound affects long-chain fatty acid metabolic process] which results in increased abundance of stearic acid, in Colon (PMID 31360149)
- [the compound co-treated with Sodium Glutamate] affects long-chain fatty acid metabolic process, in Ileum (PMID 31360149)
- [the compound co-treated with Sodium Glutamate] affects long-chain fatty acid metabolic process, in Cecum (PMID 31360149)
- [the compound co-treated with Sodium Glutamate] affects long-chain fatty acid metabolic process, in Colon (PMID 31360149)
- [[the compound co-treated with Sodium Glutamate] affects long-chain fatty acid metabolic process] which affects the abundance of palmitoleic acid, in Colon (PMID 31360149)
- [[the compound co-treated with Sodium Glutamate] affects long-chain fatty acid metabolic process] which results in decreased abundance of Arachidonic Acid, in Ileum (PMID 31360149)
- [[the compound co-treated with Sodium Glutamate] affects long-chain fatty acid metabolic process] which results in decreased abundance of behenic acid, in Colon (PMID 31360149)
- [[the compound co-treated with Sodium Glutamate] affects long-chain fatty acid metabolic process] which results in decreased abundance of elaidic acid, in Colon (PMID 31360149)
- [[the compound co-treated with Sodium Glutamate] affects long-chain fatty acid metabolic process] which results in decreased abundance of palmitoleic acid, in Ileum (PMID 31360149)
- [[the compound co-treated with Sodium Glutamate] affects long-chain fatty acid metabolic process] which results in increased abundance of arachidic acid, in Cecum (PMID 31360149)
- [[the compound co-treated with Sodium Glutamate] affects long-chain fatty acid metabolic process] which results in increased abundance of elaidic acid, in Cecum (PMID 31360149)
- [[the compound co-treated with Sodium Glutamate] affects long-chain fatty acid metabolic process] which results in increased abundance of margaric acid, in Ileum (PMID 31360149)
- [[the compound co-treated with Sodium Glutamate] affects long-chain fatty acid metabolic process] which results in increased abundance of margaric acid, in Cecum (PMID 31360149)
- the compound inhibits the reaction [[Sodium Glutamate affects long-chain fatty acid metabolic process] which results in decreased abundance of Palmitic Acid], in Cecum (PMID 31360149)
- the compound inhibits the reaction [[Sodium Glutamate affects long-chain fatty acid metabolic process] which results in decreased abundance of Palmitic Acid], in Colon (PMID 31360149)
- the compound inhibits the reaction [[Sodium Glutamate affects long-chain fatty acid metabolic process] which results in decreased abundance of palmitoleic acid], in Ileum (PMID 31360149)
- the compound inhibits the reaction [[Sodium Glutamate affects long-chain fatty acid metabolic process] which results in decreased abundance of stearic acid], in Cecum (PMID 31360149)
- the compound inhibits the reaction [[Sodium Glutamate affects long-chain fatty acid metabolic process] which results in increased abundance of Linoleic Acid], in Cecum (PMID 31360149)
- the compound inhibits the reaction [[Sodium Glutamate affects long-chain fatty acid metabolic process] which results in increased abundance of Linoleic Acid], in Colon (PMID 31360149)
- the compound promotes the reaction [[Sodium Glutamate affects long-chain fatty acid metabolic process] which results in decreased abundance of Linoleic Acid], in Ileum (PMID 31360149)
- the compound promotes the reaction [[Sodium Glutamate affects long-chain fatty acid metabolic process] which results in increased abundance of Myristic Acid], in Ileum (PMID 31360149)
- the compound promotes the reaction [[Sodium Glutamate affects long-chain fatty acid metabolic process] which results in increased abundance of Myristic Acid], in Colon (PMID 31360149)
- Sodium Glutamate inhibits the reaction [[the compound affects long-chain fatty acid metabolic process] which results in decreased abundance of Arachidonic Acid], in Cecum (PMID 31360149)
- Sodium Glutamate inhibits the reaction [[the compound affects long-chain fatty acid metabolic process] which results in decreased abundance of stearic acid], in Ileum (PMID 31360149)
- Sodium Glutamate inhibits the reaction [[the compound affects long-chain fatty acid metabolic process] which results in increased abundance of Linoleic Acid], in Ileum (PMID 31360149)
- Sodium Glutamate inhibits the reaction [[the compound affects long-chain fatty acid metabolic process] which results in increased abundance of Linoleic Acid], in Cecum (PMID 31360149)
- Sodium Glutamate promotes the reaction [[the compound affects long-chain fatty acid metabolic process] which results in decreased abundance of Linoleic Acid], in Colon (PMID 31360149)
- Sodium Glutamate promotes the reaction [[the compound affects long-chain fatty acid metabolic process] which results in decreased abundance of Palmitic Acid], in Colon (PMID 31360149)
- Sodium Glutamate promotes the reaction [[the compound affects long-chain fatty acid metabolic process] which results in increased abundance of Myristic Acid], in Ileum (PMID 31360149)
- Sodium Glutamate promotes the reaction [[the compound affects long-chain fatty acid metabolic process] which results in increased abundance of Myristic Acid], in Colon (PMID 31360149)
- Sodium Glutamate promotes the reaction [[the compound affects long-chain fatty acid metabolic process] which results in increased abundance of stearic acid], in Colon (PMID 31360149)
- the compound affects short-chain fatty acid metabolic process, in Cecum (PMID 31360149)
- the compound affects short-chain fatty acid metabolic process, in Colon (PMID 31360149)
- [the compound affects short-chain fatty acid metabolic process] which results in decreased abundance of n-pentanoic acid, in Colon (PMID 31360149)
- [the compound affects short-chain fatty acid metabolic process] which results in increased abundance of isobutyric acid, in Cecum (PMID 31360149)
- [the compound affects short-chain fatty acid metabolic process] which results in increased abundance of isovaleric acid, in Cecum (PMID 31360149)

Compound: Dietary Fats (MeSH D004041)
